EC 1.4.1.1: alanine dehydrogenase (BRENDA) (part 8 of 9)
Reaction: L-alanine + H2O + NAD+ = pyruvate + NH3 + NADH + H+

pH range:
- the enzyme reaches maximum activity in the oxidation reaction at pH 9.0, but almost completely loses its activity at pH 10.0; Helicobacter aurati [Hu 2020]
- 3-11 (purified recombinant AsAlaDH lost activity rapidly at pH 11.0 or higher, while retaining more than 50% activity at pH 9.5. It shows less than 10% activity at neutral pH 7.0 and almost no activity at pH 3.0-6.5); Amycolatopsis sulphurea [Aktas 2021]
- 6-8 (pH 6.0: about 30% of maximal activity, pH 8.5: about 25% of maximal activity, reductive amination); Mycobacterium tuberculosis [Hutter 1999]
- 6.1-8.3 (pH 6.1: about 60% of maximal activity, pH 8.3: about 60% of maximal activity, reductive amination); Archaeoglobus fulgidus [Schröder 2004]
- 6.2-8 (pH 6.2: about 50% of maximal activity, pH 8.0: about 70% of maximal activity, oxidative deamination); Archaeoglobus fulgidus [Schröder 2004]
- 6.5-9 (pH 6.5: about 30% of activity maximum, pH 9.0: about 55% of maximal activity, reductive amination); Cunninghamella elegans [El-Awamry 1989]
- 6.8-8.8 (pH 6.8: about 50% of maximal activity, pH 8.8: about 60% of maximal activity, reductive amination); Anabaena cylindrica [Rowell 1976]
- 7-10 (pH 7.0: about 50% of maximal activity, pH 10.0: about 50% of maximal activity, oxidative deamination of L-Ala); Lysinibacillus sphaericus [Ohshima 1990]
- 7-10.8 (pH 7.0: 13% of maximal activity, pH 10.8: 52% of maximal activity); Propionibacterium freudenreichii [Crow 1987]
- 7.2-10 (pH 7.2: about 10% of activity maximum, pH 10.0: about 30% of activity maximum, reductive amination); Bacillus subtilis [Yoshida 1965]
- 7.2-9.2 (pH 7.2: about 40% of maximal activity, pH 9.2: 40% of maximal activity, reductive amination of pyruvate); Phormidium lapideum [Sawa 1994]
- 7.8-10 (pH 7.8: about 50% of maximal activity, pH 10.0: about 65% of maximal activity, oxidative deamination of L-Ala); Phormidium lapideum [Sawa 1994]
- 7.8-10.2 (pH 7.8: 54% of activity maximum, pH 10.2: 72% of activity maximum, reductive amination of pyruvate); Geobacillus stearothermophilus [Sakamoto 1990]
- 7.8-9.4 (pH 7.8: about 50% of activity maximum, pH 9.4: about 90% of activity maximum, reductive amination); Euglena gracilis [Sulzman 1973]
- 8-10.5 (pH 8.0: about 60% of activity maximum, pH 10.5: about 80% of activity maximum, oxidative deamination); Cunninghamella elegans [El-Awamry 1989]
- 8-11 (pH 8.0: about 50% of maximal activity, pH 11.0: about 95% of maximal activity, reductive amination of pyruvate); Lysinibacillus sphaericus [Ohshima 1990]
- 8-11 (pH 8: about 35% of activity maximum, pH 11: about 75% of activity maximum, oxidative deamination); Bacillus subtilis [Yoshida 1965]
- 8.5-10.6 (pH 8.5: about 60% of maximal activity, pH 10.6: about 40% of maximal activity, oxidative deamination); Anabaena cylindrica [Rowell 1976]
- 8.5-11.5 (pH 8.5: about 35% of maximal activity, pH 11.5: about 20% of maximal activity, oxidative deamination); Mycobacterium tuberculosis [Hutter 1999]
- 9-11.5 (over 50% of maximal activity within this range wild-type enzyme); Alkalihalophilus pseudofirmus [He 2018]
- 9.3-11.8 (pH 9.3: about 55% of activity maximum, pH 11.8: about 63% of activity maximum, oxidative deamination); Geobacillus stearothermophilus [Sakamoto 1990]

Temperature optimum:
- 22 °C (assay at room temperature); Mycobacterium tuberculosis [Giffin 2012]
- 25 °C (assay at); Anabaena sp., Bacillus subtilis [Pernil 2010, da Silva 2017]
- 25 °C (oxidative deamination of L-alanine); Amycolatopsis sulphurea [Aktas 2021]
- 27 °C (deaminating activity); Rhodobacter capsulatus [Caballero 1989]
- 30 °C; Bacillus subtilis [Ye 2009a]
- 30 °C (aminating activity); Rhodobacter capsulatus [Caballero 1989]
- 30 °C (assay at); Bacillus subtilis, Phormidium lapideum [Ye 2009b, Ashida 2021]
- 30-35 °C (both reaction directions); Streptomyces coelicolor [Van Wieren 2019]
- 37 assay at; Geobacillus stearothermophilus [Nakane 2010]
- 37 °C (assay at); Mycolicibacterium smegmatis [Jeong 2018]
- 40 °C; Cunninghamella elegans [El-Awamry 1989]
- 40 °C (presence of NaNO3); Halobacterium salinarum [Keradjopoulos 1974]
- 40 °C (with L-alanine, deamination reaction, recombinant enzyme); Alkalihalophilus pseudofirmus [He 2018]
- 42 °C (assay at); Bacillus subtilis [Ye 2009b]
- 45 °C (presence of 3.5 M NaNO3); Halobacterium salinarum [Keradjopoulos 1979]
- 45-50 °C (NAD+ reduction); Bacteria [Irwin 2001]
- 50-55 °C (oxidative deamination); Bilophila wadsworthia [Laue 2000]
- 52 °C; Priestia megaterium [Honorat 1990]
- 55 °C (recombinant enzyme); Helicobacter aurati [Hu 2020]
- 55-60 °C (reductive amination); Bilophila wadsworthia [Laue 2000]
- 58 °C (enzyme prepared from cells grown at 34°C); Anoxybacillus flavithermus [Lauwers 1983]
- 60 °C; Streptomyces fradiae, Streptomyces phaeochromogenes [Vancura 1989, Itoh 1983]
- 60 °C (assay at); Thielaviopsis paradoxa [Al-Onazi 2011]
- 60 °C (enzyme prepared from cells grown at 43°C); Anoxybacillus flavithermus [Lauwers 1983]
- 60 °C (presence of NaCl); Halobacterium salinarum [Keradjopoulos 1974]
- 60-65 °C (reductive amination, in presence of KCl); Halobacterium salinarum [Kim 1977]
- 60-70 °C (reductive amination); Phormidium lapideum [Sawa 1994]
- 62 °C (enzyme prepared from Bacillus flavothermus cells grown at 52°C or at 70°C); Anoxybacillus flavithermus [Lauwers 1983]
- 65 °C; Halobacterium salinarum [Keradjopoulos 1977]
- 65 °C (3.5 NaCl); Halobacterium salinarum [Keradjopoulos 1977]
- 65 °C (in presence of 3.5 M NaCl); Halobacterium salinarum [Keradjopoulos 1979]
- 65-70 °C (reductive amination in presence of NaCl); Halobacterium salinarum [Kim 1977]
- 70 °C (3.5 M KCl); Halobacterium salinarum [Keradjopoulos 1979]
- 70 °C (in presence of KCl); Halobacterium salinarum [Keradjopoulos 1974]
- 70 °C (increase of activity up to); Lysinibacillus sphaericus [Ohashima 1979]
- 75 °C; Kitasatospora aureofaciens [Vancurova 1988]
- 82 °C; Archaeoglobus fulgidus [Schröder 2004]

Temperature range:
- 20-55 °C (decreasing the temperature below 30°C and increasing above 40°C causes sharp decrease in enzyme activities); Streptomyces coelicolor [Van Wieren 2019]
- 25-60 °C (purified recombinant AsAlaDH, optimum temperature for oxidative deamination activity is 25°C. Enzyme activity decreases sharply above 50°C); Amycolatopsis sulphurea [Aktas 2021]
- 30-42 °C (assay at); Bacillus subtilis [Ye 2009a]
- 40-65 °C (40°C: 70% of maximal activity, 65°C: about 50% of maximal activity); Bacteria [Irwin 2001]
- 40-65 °C (40°C: about 50% of activity maximum, 65°C: optimum, sharp decrease of activity above, no activity at 75°C); Halobacterium salinarum [Kim 1977]
- 60 °C (over 65% of maxmal activity within this range for the wild-type enzyme); Alkalihalophilus pseudofirmus [He 2018]
- 73-75 °C (not active above, temperature maximum depends on growth temperature of cells); Anoxybacillus flavithermus [Lauwers 1983]

pI:
- 4.9 (calculation from nucleotide sequence); Archaeoglobus fulgidus [Schröder 2004]
- 4.9 (theoretical value); Shewanella sp. [Irwin 2003]
- 5.7 (isoelectric focusing); Amycolatopsis sulphurea [Aktas 2021]

pH stability:
- 2.3-10.6 (37°C, 10 min, stable); Lysinibacillus sphaericus [Ohshima 1990]
- 3 (rapid and complete inactivation below); Bacillus subtilis [Yoshida 1965]
- 5 (stable above); Bacillus subtilis [Yoshida 1965]
- 6-10 (50°C, 5 min, stable); Lysinibacillus sphaericus [Ohashima 1979]
- 6-10 (55°C, 10 min, stable); Geobacillus stearothermophilus [Sakamoto 1990]
- 6-10.5 (30°C, 10 min, most stable in the pH-range); Klebsiella aerogenes [Chowdhury 1998]
- 6-9 (25°C, 24 h, concentration 0.001 mg/ml, stable); Bacillus cereus [Muresan 1983]
- 6-9 (50°C, 5 min, stable); Phormidium lapideum [Sawa 1994]
- 6-9.5 (25°C, 10 min, no effect); Vibrio proteolyticus [Kato 2003]
- 7-10 (20°C, 3 h, stable); Streptomyces phaeochromogenes [Itoh 1983]
- 8 (most stable pH for isozyme HADDH1 is pH 8.0); Helicobacter aurati [Hu 2020]

Thermal stability:
- screening of thermostable alanine dehydrogenase in thermophilic Bacillus strains; Bacillus sp. (in: Bacteria) [Ohshima 1985]
- stablilized by substrates. Enzyme undergoes a transition from heat-labile to thermostable within the growth temperature range between 44°C and 51°C; Anoxybacillus flavithermus [Lauwers 1983]
- thermal instability may result from relatively low numbers of salt bridges in the enzymes; Shewanella sp., Carnobacterium sp. [Galkin 1999]
- thermal stability is considerably lower in presence of KCl than in presence of NaCl; Halobacterium salinarum [Keradjopoulos 1979]
- 20 °C (10 min, stable); Bacillus subtilis [Nitta 1974]
- 22 °C (139 h, no loss of activity); Archaeoglobus fulgidus [Vadas 2002]
- 25 °C (in presence of 1.5 M KCl stable for 3 months); Archaeoglobus fulgidus [Schröder 2004]
- 30 °C (pH 6.0-10.5, 10 min, stable); Klebsiella aerogenes [Chowdhury 1998]
- 30 °C (pH 7.5, half-life: 22 days); Priestia megaterium [Honorat 1990]
- 37 °C (28 d, immobilized enzyme retains 85% of its activity in 0.1 M phosphate buffer, pH 8); Bacillus cereus [Muresan 1983]
- 37 °C (90 min, stable); Bacteria [Irwin 2001]
- 37 °C (pH 2.3-10.6, 10 min, stable); Lysinibacillus sphaericus [Ohshima 1990]
- 41 °C (30 min, 50% loss of activity); Carnobacterium sp. [Galkin 1999]
- 42 °C (90 min, stable); Bacteria [Irwin 2001]
- 45 °C (20 min, pH 7.0, stable); Streptomyces phaeochromogenes [Itoh 1983]
- 50 °C; Lysinibacillus sphaericus, Streptomyces coelicolor, Phormidium lapideum [Itoh 1983, Irwin 2001]
- 50 °C (20 min, pH 7.0, 29% loss of activity); Streptomyces phaeochromogenes [Itoh 1983]
- 50 °C (35% loss of activity after 10 min, 65% loss of activity after 20 min); Cunninghamella elegans [El-Awamry 1989]
- 50 °C (5 min, pH 6.0-9.0, stable); Phormidium lapideum [Sawa 1994]
- 50 °C (50% loss of aminating activity after 20 min, 50% loss of deaminating activity after 27 min); Rhodobacter capsulatus [Caballero 1989]
- 50 °C (half-life: 42 min); Bacteria [Irwin 2001]
- 50 °C (pH 6.0-10.0, 5 min, stable); Lysinibacillus sphaericus [Ohashima 1979]
- 50 °C (pH 7.2, 60 min, stable); Vibrio proteolyticus [Kato 2003]
- 50 °C (pH 7.4, 10 min, stable up to); Klebsiella aerogenes [Chowdhury 1998]
- 50-55 °C (AlaDH retains about 10% of maximal activity at 55°C and about 90% at 50°C); Amycolatopsis sulphurea [Aktas 2021]
- 52 °C (half-life: 9 min); Shewanella sp. [Irwin 2003]
- 55 °C (20 min, pH 7.0, 50% loss of activity); Streptomyces phaeochromogenes [Itoh 1983]
- 55 °C (pH 6.0-11.0, 10 min, stable); Geobacillus stearothermophilus [Sakamoto 1990]
- 55 °C (pH 7.2, 60 min, 70% loss of activity); Vibrio proteolyticus [Kato 2003]
- 55 °C (pH 8.5, 50 min, 40% loss of activity); Halobacterium salinarum [Kim 1977]
- 56 °C (half-life: 2.25 min); Bacteria [Irwin 2001]
- 59 °C (10 min, 50% loss of activity of soluble enzyme); Bacillus cereus [Muresan 1983]
- 59 °C (30 min, 50% loss of activity); Shewanella sp. [Galkin 1999]
- 60 °C; Lysinibacillus sphaericus, Phormidium lapideum [Itoh 1983, Irwin 2001]
- 60 °C (10 min, in presence of 0.3 mM NADH, 30% loss of activity); Phormidium lapideum [Sawa 1994]
- 60 °C (20 min, pH 7.0, 70% loss of activity); Streptomyces phaeochromogenes [Itoh 1983]
- 60 °C (4 h, 25% loss of activity, recombinant enzyme); Mycobacterium tuberculosis [Hutter 1999]
- 60 °C (half-life: 15 s); Bacteria [Irwin 2001]
- 60 °C (inactivation after about 1 min); Bilophila wadsworthia [Laue 2000]
- 60 °C (less than 5% loss of activity after 65 h); Archaeoglobus fulgidus [Schröder 2004]
- 60 °C (pH 7.2, 10 mM potassium phosphate buffer, 5 min, stable up to); Lysinibacillus sphaericus [Ohashima 1979]
- 60 °C (pH 8.5, 10 min, about 45% loss of activity); Halobacterium salinarum [Kim 1977]
- 63 °C; Bacillus subtilis [Galkin 1999]
- 63 °C (30 min, 50% loss of activity); Vibrio proteolyticus [Galkin 1999]
- 63 °C (melting temperature); Bacillus subtilis [Vali 1980]
- 64 °C (30 min, 50% loss of activity); Bacillus subtilis [Galkin 1999]
- 65 °C (10 min, complete loss of activity, soluble enzyme); Bacillus cereus [Muresan 1983]
- 65 °C (5 min, 50% loss of activity); Lysinibacillus sphaericus [Kuroda 1990]
- 65 °C (60 min in presence of 2.0 M NaCl, enzyme retains more than 90% of its activity, 98% of its activity is lost in absence of NaCl); Vibrio proteolyticus [Kato 2003]
- 65 °C (inactivation after about 10 s); Bilophila wadsworthia [Laue 2000]
- 65.7 °C (5 min, 50% loss of activity, recombinant enzyme); Mycobacterium tuberculosis [Hutter 1999]
- 67 °C (10 min, 50% loss of activity, immobilized enzyme); Bacillus cereus [Muresan 1983]
- 70 °C (5 min, 13% loss of activity in absence of substrates, 2% loss of activity in presence of substrates); [Bacillus] caldolyticus [Lauwers 1983]
- 70 °C (5 min, stable in presence of substrates, 20% loss of activity in absence of substrates); Anoxybacillus flavithermus [Lauwers 1983]
- 70 °C (pH 8.5, 10 min, 90% loss of activity); Halobacterium salinarum [Kim 1977]
- 70 °C (stable); Thermus caldophilus [Bae 2003]
- 75 °C (10 min, complete loss of activity, immobilized enzyme); Bacillus cereus [Muresan 1983]
- 75 °C (30 min, stable); Geobacillus stearothermophilus [Sakamoto 1990]
- 75 °C (5 min, stable up to); Geobacillus stearothermophilus, Lysinibacillus sphaericus, Weizmannia coagulans, Bacillus sp. (in: Bacteria) [Ohshima 1985]
- 75 °C (60 min, pH 5.5-9.5, stable); Lysinibacillus sphaericus [Ohshima 1990]
- 80 °C (20 min, stable); Lysinibacillus sphaericus [Ohshima 1990]
- 81 °C (30 min, 50% loss of activity); Geobacillus stearothermophilus [Galkin 1999]
- 83 °C (5 min, 50% loss of activity); Geobacillus stearothermophilus, Lysinibacillus sphaericus, Weizmannia coagulans, Bacillus sp. (in: Bacteria) [Ohshima 1985]
- 85 °C (5 min, 50% loss of activity); Geobacillus stearothermophilus [Kuroda 1990]
- 85 °C (5 min, substantial loss of activity); Geobacillus stearothermophilus [Sakamoto 1990]
- 86 °C (melting temperature); Thermus thermophilus [Vali 1980]
- 90 °C (half-life: 55 h in presence of 1.5 M Kcl); Archaeoglobus fulgidus [Schröder 2004]

Stability:
- 6 M urea, complete inactivation and total loss of both alpha-helic and beta-structure; Halobacterium salinarum [Keradjopoulos 1980]
- 93% loss of activity after dialysis; Streptomyces clavuligerus [Aharonowitz 1980]
- absolute requirement of high ionic strength for stability; Halobacterium salinarum [Kim 1977]
- dialysis against 0.02 M Tris-HCl, pH 8.4, 75% loss of activity after 3 h, complete loss of activity after 24 h; Cunninghamella elegans [El-Awamry 1989]
- enzyme immobilization using PEG causes 3-25% loss of activity; Bacillus subtilis [Baysal 2007]
- enzyme is extremely unstable and easily lysed; Carnobacterium sp. [Galkin 1999]
- freezing and thawing completely destroys activity; Cunninghamella elegans [El-Awamry 1989]
- inactivation after removal of salt; Halobacterium salinarum [Keradjopoulos 1980]
- more than 75% loss of activity after two freeze-thaw cycles and storage at -20°C for 1 week, stabilized by addition of 50% glycerol; Bacteria [Irwin 2001]
- NaCl, required for stability, 2.0-4.3 M, 4°C, several weeks, stable; Halobacterium salinarum [Keradjopoulos 1974]
- optimal KCl concentration for stability is 1.5 M; Archaeoglobus fulgidus [Schröder 2004]
- partial inactivation by dilution; Bacillus subtilis [Sawa 1994]
- RbCl and NaCl, significantly stabilize the enzyme. LiCl and KCl stabilize to a lower degree; Vibrio proteolyticus [Kato 2003]
- repeated freezing and thawing leads to significant loss of activity; Bilophila wadsworthia [Laue 2000]
- reversible deactivation by dilution; Bacillus subtilis [Yoshida 1965]
- SDS, 10 min, 37°C, retains activity with up to 0.03% SDS, loss of activity with 0.05%; Lysinibacillus sphaericus [Ohshima 1990]
- stable to repeated freezing and thawing; Lysinibacillus sphaericus [Ohshima 1990]
- Triton X-100, 10 min, 37°C, not inactivated by treatment with up to 4%; Lysinibacillus sphaericus [Ohshima 1990]
- urea, above 3 M, denaturation of soluble enzyme, resistance to denaturation increases by immobilization, 5 M, 30 min, 85% loss of activity of matrix-bound enzyme; Bacillus cereus [Muresan 1983]

Storage:
- -20°C, 0.2 M Tris/HCl buffer, pH 7.4, 2 months, stable; Streptomyces fradiae [Vancura 1989]
- -20°C, in presence of 50% glycerol, stable for up to 5 months; Bacteria [Irwin 2001]
- -20°C, pH 7.2, more than 5 months; Lysinibacillus sphaericus [Ohshima 1990]
- -20°C, stable for at least 1 month; Bilophila wadsworthia [Laue 2000]
- -4°C, 0.2 M Tris/HCl buffer, pH 7.4, 24 h, stable; Streptomyces fradiae [Vancura 1989]
- 4°C or -20°C, less than 0.2 mg/ml, enzyme loses most of its activity in less than 2 weeks; Bacteria [Irwin 2001]
- 4°C, 0.02 M Tris-HCl buffer, pH 8.4, stable for 1 d, then the activity decreases gradually till the sixth day at which complete loss of activity occurs; Cunninghamella elegans [El-Awamry 1989]
- 4°C, 0.15 M KCl, stable for more than 2 months; Geobacillus stearothermophilus [Sakamoto 1990]
- 4°C, 60% saturation with ammonium sulfate, pH 7.2, stable for over 6 months; Klebsiella aerogenes [Chowdhury 1998]
- 4°C, 75% saturated ammonium sulfate suspension, purified enzyme stable for at least 12 months; Streptomyces clavuligerus [Aharonowitz 1980]
- 4°C, 80% saturated ammonium sulfate suspension, pH 7-8, 2 years, stable; Lysinibacillus sphaericus [Ohashima 1979]
- 4°C, PEG-succinimide-immobilized or PEG-p-nitrophenylchloroformate-immobilized AlaDH in 50 mM phosphate buffer, 15 days, no loss of activity; Bacillus subtilis [Baysal 2007]
- 4°C, pH 6-8, 50 mM phosphate buffer, stable for at least 3 days; Bacteria [Irwin 2001]
- 4°C, stable; Rhodobacter capsulatus [Caballero 1989]
- 4°C, stable for many months; Bacillus subtilis [Yoshida 1965]
- 4°C, stable up to 1 week without degradation; Mycobacterium tuberculosis [Tripathi 2008]

Organic solvents:
- Ethanol (10 min, 37°C, about 90% of activity remains after incubation with up to 35% ethanol, 50% activity with 48% ethanol); Lysinibacillus sphaericus [Ohshima 1990]

Crystal structure:
- crystal structure of the NAD-bound enzyme at 2.3 A in a C2 crystal form with the 70000 Da dimer in the asymmetric unit; Archaeoglobus fulgidus [Gallagher 2004]
- hanging drop vapour diffusion method, crystals of apo-AlaDH are grown using 0.4 M ammonium hydrogenphosphate as reservoir solution at 20°C; Mycobacterium tuberculosis [Agren 2008]
- hanging-drop method; Phormidium lapideum [Sedelnikova 1998]
- hanging-drop vapour diffusion method. Crystallized in several forms. One polymorph growing in space group P2(1)2(1)2(1) has non-crystallographic symmetry that becomes crystallographic, changing the space group to P2(1)2(1)2(1) upon binding iridium or samarium; Archaeoglobus fulgidus [Smith 2003]
- identificaion of putative inhibitors by molecular docking; Mycobacterium tuberculosis [Reshma 2016]
- investigation of functional domain motions by using the Gaussian network model and the anisotropy network model. The domain motions have a common hinge axis centered in residues Met133 and Met301. Both the NAD-binding domain and the substrate-binding domain move in a highly coupled way. The first three slowest modes exhibit the open-closed, rotation and twist motions; Mycobacterium tuberculosis [Li 2015]
- purified recombinant His6-tagged enzyme, hanging drop vapour diffusion method, 15 mg/ml protein in 20 mM Tris-HCl, pH 8.0, mixed with 0.1 M HEPES, pH 8.0, 12% w/v PEG 8000, and 8% v/v ethylene glycol, 4°C, method optimization, X-ray diffraction structure determination and analysis at 2.35 A resolution; Priestia megaterium [Lu 2013]
- structure of the NAD+-bound AF1665 AlaDH at 2.3 A in a C2 crystal form with the 70000 Da dimer as the asymmetric unit; Archaeoglobus fulgidus [Gallagher 2004]
- to 2.8 A resoution, triclinic space group P1; Alkalihalophilus pseudofirmus [Wen 2013]
- using the hanging-drop method crystal structures of the apo enzyme as also a ternary complex with NAD and pyruvate is reported. Each chain of the enzyme can be divided into catalytic and NAD-binding domains, respectively. The individual subunits associate into a hexamer with the catalytic domains on the outside as observed in the apo and holo enzyme crystals. The structures have captured open and closed conformations of the enzyme and clarify that a domain rearrangement step must take place during the reaction as opposed to alterations in intersubunit interactions; Mycobacterium tuberculosis [Tripathi 2008]

References:
[Crow 1987] Crow, V.L. Properties of alanine dehydrogenase and aspartase from Propionibacterium freudenreichii subsp. shermanii (1987), Appl. Environ. Microbiol., 53, 1885-1892.
[Nitta 1974] Nitta, Y.; Yasuda, Y.; Tochikubo, K.; Hachisuka, Y. L-Amino acid dehydrogenases in Bacillus subtilis spores (1974), J. Bacteriol., 117, 588-592.
[Sakamoto 1990] Sakamoto, Y.; Nagata, S.; Esaki, N.; Tanaka, H.; Soda, K. Gene cloning, purification and characterization of thermostable alanine dehydrogenase of bacillus stearothermophilus (1990), J. Ferment. Bioeng., 69, 154-158.
[Ohshima 1990] Ohshima, T.; Sakane, M.; Yamazaki, T.; Soda, K. Thermostable alanine dehydrogenase from thermophilic Bacillus sphaericus DSM 462. Purification, characterization and kinetic mechanism (1990), Eur. J. Biochem., 191, 715-720.
[Honorat 1990] Honorat, A.; Monot, F.; Ballerini, D. Synthesis of L-alanine and L-valine by enzyme systems from Bacillus megaterium (1990), Enzyme Microb. Technol., 12, 515-520.
[El-Awamry 1989] El-Awamry, Z.A.; El-Rahmany, T.A. Partial purification and properties of Cunninghamella elegans L-alanine dehydrogenase (1989), Zentralbl. Mikrobiol., 144, 231-240.
[Kuroda 1990] Kuroda, S.; Tanizawa, K.; Sakamoto, Y.; Tanaka, H.; Soda, K. Alanine dehydrogenases from two Bacillus species with distinct thermostabilities: molecular cloning, DNA and protein sequence determination, and structural comparison with other NAD(P)(+)-dependent dehydrogenases (1990), Biochemistry, 29, 1009-1015.
[Caballero 1989] Caballero, F.J.; Cardenas, J.; Castillo, F. Purification and properties of L-alanine dehydrogenase of the phototrophic bacterium Rhodobacter capsulatus E1F1 (1989), J. Bacteriol., 171, 3205-3210.
[Vancura 1989] Vancura, A.; Vancurova, I.; Volc, J.; Jones, S.K.T.; Flieger, M.; Basarova, G.; Behal, V. Alanine dehydrogenase from Streptomyces fradiae. Purification and properties (1989), Eur. J. Biochem., 179, 221-227.
[Vancurova 1988] Vancurova, I.; Vancura, A.; Volc, J.; Neuzil, J.; Flieger, M.; Basarova, G.; Behal, V. Purification and partial characterization of alanine dehydrogenase from Streptomyces aureofaciens (1988), Arch. Microbiol., 150, 438-440.
[Ohshima 1985] Ohshima, T.; Wandrey, C.; Sugiura, M.; Soda, K. Screening of thermostable leucine and alanine dehydrogenases in thermophilic Bacillus strains (1985), Biotechnol. Lett., 7, 871-876.
[Yoshida 1965] Yoshida, A.; Freese, E. Enzymic properties of Alanine dehydrogenase of Bacillus subtilis (1965), Biochim. Biophys. Acta, 96, 248-262.
[Itoh 1983] Itoh, N.; Morikawa, R.; Itoh, N.; Morikawa, R. Crystallization and properties of L-alanine dehydrogenase from Streptomyces phaeochromogenes (1983), Agric. Biol. Chem., 47, 2511-2519.
[Lauwers 1983] Lauwers, A.M.; Heinen, W. Thermal properties of enzymes from Bacillus flavothermus, grown between 34 and 70¦C (1983), Antonie van Leeuwenhoek, 49, 191-201.
[Sawa 1994] Sawa, Y.; Tani, M.; Murata, K.; Shibata, H.; Ochiai, H. Purification and characterization of alanine dehydrogenase from a cyanobacterium, Phormidium lapideum (1994), J. Biochem., 116, 995-1000.
[Sulzman 1973] Sulzman, F.M.; Edmunds, L.N. Characterization of circadian oscillations in alanine dehydrogenase activity in non-dividing populations of Euglena gracilis (Z) (1973), Biochim. Biophys. Acta, 320, 594-609.
[Muresan 1983] Muresan, L.; Vancea, D.; Presecan, E.; Porumb, H.; Lascu, I.; Oarga, M.; Matinca, D.; Abrudan, I.; Barzu, O. Catalytic properties of Sepharose-bound L-alanine dehydrogenase from Bacillus cereus (1983), Biochim. Biophys. Acta, 742, 617-622.
[Vali 1980] Vali, Z.; Kilar, F.; Lakatos, S.; Venyaminov, S.A.; Zavodszky, P. L-Alanine dehydrogenase from Thermus thermophilus (1980), Biochim. Biophys. Acta, 615, 34-47.
[Keradjopoulos 1980] Keradjopoulos, D.; Holldorf, A.W. Salt-dependent conformational changes of alanine dehydrogenase from Halobacterium salinarium (1980), FEBS Lett., 112, 183-185.
[Aharonowitz 1980] Aharonowitz, Y.; Friedrich, C.G. Alanine dehydrogenase of the beta-lactam antibiotic producer Streptomyces clavuligerus (1980), Arch. Microbiol., 125, 137-142.
[Keradjopoulos 1979] Keradjopoulos, D.; Holldorf, A.W. Purification and properties of alanine dehydrogenase from Halobacterium salinarium (1979), Biochim. Biophys. Acta, 570, 1-10.
[Ohashima 1979] Ohashima, T.; Soda, K. Purification and properties of alanine dehydrogenase from Bacillus sphaericus (1979), Eur. J. Biochem., 100, 29-39.
[Kim 1977] Kim, E.K.; Fitt, P.S. Partial purification and properties of Halobacterium cutirubrum L-alanine dehydrogenase (1977), Biochem. J., 161, 313-320.
[Rowell 1976] Rowell, P.; Stewart, W.D.P. Alanine dehydrogenase of the N2-fixing blue-green alga, Anbabaena cylindrica (1976), Arch. Microbiol., 107, 115-124.
[Keradjopoulos 1974] Keradjopoulos, D.; Wulff, K. Thermophilic alanine dehydrogenase from Halobacterium salinarium (1974), Can. J. Biochem., 52, 1033-1037.
[Keradjopoulos 1977] Keradjopoulos, D.; Holldorf, A.W. Thermophilic character of enzymes from extreme halophilic bacteria (1977), FEMS Microbiol. Lett., 1, 179-182.
[Laue 2000] Laue, H.; Cook, A.M. Purification, properties and primary structure of alanine dehydrogenase involved in taurine metabolism in the anaerobe Bilophila wadsworthia (2000), Arch. Microbiol., 174, 162-167.
[Irwin 2001] Irwin, J.A.; Gudmundsson, H.M.; Marteinsson, V.T.; Hreggvidsson, G.O.; Lanzetti, A.J.; Alfredsson, G.A.; Engel, P.C. Characterization of alanine and malate dehydrogenases from a marine psychrophile strain PA-43 (2001), Extremophiles, 5, 199-211.
[Hutter 1999] Hutter, B.; Singh, M. Properties of the 40 kDa antigen of Mycobacterium tuberculosis, a functional L-alanine dehydrogenase (1999), Biochem. J., 343, 669-672.
[Sedelnikova 1998] Sedelnikova, S.; Rice, D.W.; Shibata, H.; Sawa, Y.; Baker, P.J. Crystallization of the alanine dehydrogenase from Phormidium lapideum (1998), Acta Crystallogr. Sect. D, 54, 407-408.
[Vadas 2002] Vadas, A.J.; Schroder, I.; Monbouquette, H.G. Room-temperature synthesis of L-alanine using the alanine dehydrogenase of the hyperthermophilic archaeon archaeoglobusfulgidus (2002), Biotechnol. Prog., 18, 909-911.
[Galkin 1999] Galkin, A.; Kulakova, L.; Ashida, H.; Sawa, Y.; Esaki, N. Cold-adapted alanine dehydrogenases from two antarctic bacterial strains: gene cloning, protein characterization, and comparison with mesophilic and thermophilic counterparts (1999), Appl. Environ. Microbiol., 65, 4014-4020.
[Chowdhury 1998] Chowdhury, E.K.; Saitoh, T.; Nagata, S.; Ashiuchi, M.; Misono, H. Alanine dehydrogenase from Enterobacter aerogenes: purification, characterization, and primary structure (1998), Biosci. Biotechnol. Biochem., 62, 2357-2363.
[Smith 2003] Smith, N.; Mayhew, M.; Robinson, H.; Heroux, A.; Charlton, D.; Holden, M.J.; Gallagher, D.T. Crystallization and phasing of alanine dehydrogenase from Archaeoglobus fulgidus (2003), Acta Crystallogr. Sect. D, 59, 2328-2331.
[Irwin 2003] Irwin, J.A.; Lynch, S.V.; Coughlan, S.; Baker, P.J.; Gudmundsson, H.M.; Alfredsson, G.A.; Rice, D.W.; Engel, P.C. Alanine dehydrogenase from the psychrophilic bacterium strain PA-43: overexpression, molecular characterization, and sequence analysis (2003), Extremophiles, 7, 135-143.
[Schröder 2004] Schröder, I.; Vadas, A.; Johnson, E.; Lim, S.; Monbouquette, H.G. A novel archaeal alanine dehydrogenase homologous to ornithine cyclodeaminase and mu-crystallin (2004), J. Bacteriol., 186, 7680-7689.
[Bae 2003] Bae, J.D.; Cho, Y.J.; Kim, D.I.; Lee, D.S.; Shin, H.J. Purification and biochemical characterization of recombinant alanine dehydrogenase from Thermus caldophilus GK24 (2003), J. Microbiol. Biotechnol., 13, 628-631.
[Gallagher 2004] Gallagher, D.T.; Monbouquette, H.G.; Schroder, I.; Robinson, H.; Holden, M.J.; Smith, N.N. Structure of alanine dehydrogenase from Archaeoglobus: active site analysis and relation to bacterial cyclodeaminases and mammalian mu crystallin (2004), J. Mol. Biol., 342, 119-130.
[Kato 2003] Kato, S.i.; Ohshima, T.; Galkin, A.; Kulakova, L.; Yoshimura, T.; Esaki, N. Purification and characterization of alanine dehydrogenase from a marine bacterium,Vibrio proteolyticus (2003), J. Mol. Catal. B, 23, 373-378.
[Baysal 2007] Baysal, S.H.; Uslan, A.H.; Pala, H.H.; Tuncoku, O. Encapsulation of PEG-urease/PEG-AlaDH within sheep erythrocytes and determination of the systems activity in lowering blood levels of urea in animal models (2007), Artif. Cells Blood Substit. Immobil. Biotechnol., 35, 391-403.
[Agren 2008] Agren, D.; Stehr, M.; Berthold, C.L.; Kapoor, S.; Oehlmann, W.; Singh, M.; Schneider, G. Three-dimensional structures of apo- and holo-L-alanine dehydrogenase from Mycobacterium tuberculosis reveal conformational changes upon coenzyme binding (2008), J. Mol. Biol., 377, 1161-1173.
[Ye 2009a] Ye, W.; Huo, G.; Chen, J.; Liu, F.; Yin, J.; Yang, L.; Ma, X. Heterologous expression of the Bacillus subtilis (natto) alanine dehydrogenase in Escherichia coli and Lactococcus lactis (2009), Microbiol. Res., 165, 268-275.
[Ye 2009b] Ye, W.; Huo, G.; Chen, J.; Liu, F.; Yin, J.; Yang, L.; Ma, X. Heterologous expression of the Bacillus subtilis (natto) alanine dehydrogenase in Escherichia coli and Lactococcus lactis (2009), Microbiol. Res., 165, 268-775.
[Tripathi 2008] Tripathi, S.; Ramachandran, R. Crystal structures of the Mycobacterium tuberculosis secretory antigen alanine dehydrogenase (Rv2780) in apo and ternary complex forms captures "open" and "closed" enzyme conformations (2008), Proteins Struct. Funct. Genet., 72, 1089-1095.
[Nakane 2010] Nakane, K.; Suye, S.; Ueno, T.; Ohno, Y.; Ishikawa, T.; Ogihara, T.; Ogata, N. Coimmobilization of malic enzyme and alanine dehydrogenase on organic-inorganic hybrid gel fibers and the production of L-alanine from malic acid using the fibers with coenzyme regeneration (2010), J. Appl. Polym. Sci., 116, 2901-2905.
[Pernil 2010] Pernil, R.; Herrero, A.; Flores, E. Catabolic function of compartmentalized alanine dehydrogenase in the heterocyst-forming cyanobacterium Anabaena sp. strain PCC 7120 (2010), J. Bacteriol., 192, 5165-5172.
[Lu 2013] Lu, X.; Yi, Q.; Zhang, G.; Zhu, X.; Zhou, H.; Dong, H. Crystallization and preliminary X-ray analysis of an alanine dehydrogenase from Bacillus megaterium WSH-002 (2013), Acta Crystallogr. Sect. F, 69, 934-936.
[Al-Onazi 2011] Al-Onazi, M.; Al-Dahain, S.; El-Ansary, A.; Marraiki, N. Isolation and characterization of Thielaviopsis paradoxa L-alanine dehydrogenase (2011), Asian J. Appl. Sci., 4, 702-711.
[Giffin 2012] Giffin, M.M.; Modesti, L.; Raab, R.W.; Wayne, L.G.; Sohaskey, C.D. ald of Mycobacterium tuberculosis encodes both the alanine dehydrogenase and the putative glycine dehydrogenase (2012), J. Bacteriol., 194, 1045-1054.
[Wen 2013] Wen, J.; Li, Z.; He, G.; Xu, S.; Zhao, B.; Zhu, X.; Dong, H.; Ju, J. Crystallization and preliminary X-ray study of alanine dehydrogenase from Bacillus pseudofirmus OF4 (2013), Acta Crystallogr. Sect. F, 69, 1227-1230 .
[Reshma 2016] Reshma, R.S.; Saxena, S.; Bobesh, K.A.; Jeankumar, V.U.; Gunda, S.; Yogeeswari, P.; Sriram, D. Design and development of new class of Mycobacterium tuberculosis L-alanine dehydrogenase inhibitors (2016), Bioorg. Med. Chem., 24, 4499-4508 .
[Li 2015] Li, X.Y.; Zhang, J.C.; Zhu, Y.Y.; Su, J.G. Domain motions and functionally-key residues of L-alanine dehydrogenase revealed by an elastic network model (2015), Int. J. Mol. Sci., 16, 29383-29397 .
[Ashida 2021] Ashida, H.; Sawa, Y.; Yoshimura, T. Enzymatic determination of D-alanine with L-alanine dehydrogenase and alanine racemase (2021), Biosci. Biotechnol. Biochem., 85, 2221-2223 .
[He 2018] He, G.; Xu, S.; Wang, S.; Zhang, Q.; Liu, D.; Chen, Y.; Ju, J.; Zhao, B. A conserved residue of L-alanine dehydrogenase from Bacillus pseudofirmus, Lys-73, participates in the catalytic reaction through hydrogen bonding (2018), Enzyme Microb. Technol., 110, 61-68 .
[Hu 2020] Hu, X.; Bai, Y.; Fan, T.P.; Zheng, X.; Cai, Y. A novel type alanine dehydrogenase from Helicobacter aurati molecular characterization and application (2020), Int. J. Biol. Macromol., 161, 636-642 .
[Jeong 2018] Jeong, J.A.; Park, S.W.; Yoon, D.; Kim, S.; Kang, H.Y.; Oh, J.I. Roles of alanine dehydrogenase and induction of its gene in Mycobacterium smegmatis under respiration-inhibitory conditions (2018), J. Bacteriol., 200, e00152-18 .
[Van Wieren 2019] Van Wieren, A.; Cook, R.; Majumdar, S. Characterization of alanine dehydrogenase and its effect on Streptomyces coelicolorA3(2) development in liquid culture (2019), J. Mol. Microbiol. Biotechnol., 29, 57-65 .
[da Silva 2017] da Silva, E.; Gomez-Vallejo, V.; Llop, J.; Lopez-Gallego, F. Structural, kinetic and operational characterization of an immobilized L-aminoacid dehydrogenase (2017), Process Biochem., 57, 80-86 .
[Aktas 2021] Aktas, F. Heterologous expression and partial characterization of a new alanine dehydrogenase from Amycolatopsis sulphurea (2021), Protein J., 40, 342-347 .